THY1
Organism: Homo sapiens
Protein name: Thy-1 membrane glycoprotein

Receptors in cell-cell communication lists:
1. ITGAV+ITGB3: listed by CellChatDB (via LIANA), CellChatDB v2, CellPhoneDB (via LIANA), CellPhoneDB v5, Cellinker (via LIANA), ICELLNET v2, LIANA consensus; THY1 signalling; cell-cell contact; Adhesion by antigen THY1; adhesion-adhesion; Cell adhesion; PMID 29212879, 18346467
2. ITGAX+ITGB2: listed by CellChatDB (via LIANA), CellChatDB v2, CellPhoneDB (via LIANA), CellPhoneDB v5, Cellinker (via LIANA), ICELLNET v2, LIANA consensus; THY1 signalling; cell-cell contact; Adhesion by antigen THY1; adhesion-adhesion; Cell adhesion; PMID 15850796
3. ITGAM+ITGB2: listed by CellChatDB (via LIANA), CellChatDB v2, CellPhoneDB (via LIANA), Cellinker (via LIANA), ICELLNET v2, LIANA consensus; THY1 signalling; cell-cell contact; Cell adhesion; PMID 15850796, 15004192
4. ADGRE5 (Adhesion G protein-coupled receptor E5): listed by CellChatDB v2, CellPhoneDB v5, ConnectomeDB2025, ICELLNET v2; ADGRE signalling; cell-cell contact; Adhesion by antigen THY1; adhesion-adhesion; Adhesion GPCR; PMID 31462748, 22210915
5. ADGRE2 (Adhesion G protein-coupled receptor E2): listed by CellChatDB v2, CellPhoneDB v5, OmniPath ligrecextra; ADGRE signalling; cell-cell contact; Adhesion by antigen THY1; adhesion-adhesion; PMID 31462748
6. CNTN1 (Contactin-1): listed by Cellinker (via LIANA), NicheNet v2
7. ITGAM (Integrin alpha-M): listed by ConnectomeDB2025, NicheNet v2; PMID 15004192, 15850796
8. ITGAV (Integrin alpha-V): listed by ConnectomeDB2025, NicheNet v2; PMID 18346467, 29212879, 31672942
9. ITGAX (Integrin alpha-X): listed by ConnectomeDB2025, NicheNet v2; PMID 15850796
10. ITGB2 (Integrin beta-2): listed by ConnectomeDB2025, NicheNet v2; most lists have ligand and receptor the other way round; PMID 15004192, 15850796
11. ITGB3 (Integrin beta-3): listed by ConnectomeDB2025, NicheNet v2; PMID 18346467, 29212879
12. ITGA5 (Integrin alpha-5): listed by ConnectomeDB2025; PMID 25216363
13. ITGB1 (Integrin beta-1): listed by ConnectomeDB2025; PMID 25216363, 31672942
14. ITGB2+ITGAM: listed by CellPhoneDB v5; Adhesion by antigen THY1; adhesion-adhesion; PMID 15850796
15. SDC4 (Syndecan-4): listed by ConnectomeDB2025; PMID 25216363